MNXR161818: Phospholipid: diacylglycerol acyltransferase (18:1(9Z)/16:1(9Z)/16:1(9Z))

Reaction: 1-18:2(9Z,12Z)-2-lysophosphatidylethanolamine + Triacylglycerol (18:1(9Z)/16:1(9Z)/16:1(9Z)) = Phosphatidylethanolamine(18:2(9Z,12Z)/16:1(9Z)) + 1,2-Diacyl-sn-glycerol (1-(9Z)-octadecenoyl,2-(9Z)-hexadecenoyl, 18:1(9Z)/16:1(9Z))
Not balanced or not checked.
Compounds:
- 1-18:2(9Z,12Z)-2-lysophosphatidylethanolamine (MNXM1091656; biggM:1agpe182)
- Triacylglycerol (18:1(9Z)/16:1(9Z)/16:1(9Z)) (MNXM1094216; biggM:tag1819Z1619Z1619Z)
- Phosphatidylethanolamine(18:2(9Z,12Z)/16:1(9Z)) (MNXM1093890; biggM:pe182n61619Z)
- 1,2-Diacyl-sn-glycerol (1-(9Z)-octadecenoyl,2-(9Z)-hexadecenoyl, 18:1(9Z)/16:1(9Z)) (MNXM147343; biggM:12dgr1819Z1619Z)

The same reaction in each source database:
- BiGG PLDAGAT_OLE_HDE_HDE_PE_16_c (Phospholipid: diacylglycerol acyltransferase (18:1(9Z)/16:1(9Z)/16:1(9Z))): 1-18:2(9Z,12Z)-2-lysophosphatidylethanolamine + Triacylglycerol (18:1(9Z)/16:1(9Z)/16:1(9Z)) = 1,2-Diacyl-sn-glycerol (1-(9Z)-octadecenoyl,2-(9Z)-hexadecenoyl, 18:1(9Z)/16:1(9Z)) + Phosphatidylethanolamine(18:2(9Z,12Z)/16:1(9Z))
